Creatine biosynthesis in Macaca fascicularis (Crab-eating macaque) (Cynomolgus monkey)

Class: Amine and polyamine biosynthesis

Sub-pathway: creatine from L-arginine and glycine
Step 1 of 2: Glycine amidinotransferase, mitochondrial, gene GATM, UniProt Q4R806, EC 2.1.4.1
  L-arginine + glycine => guanidinoacetate + L-ornithine [RHEA:13201]
  4-aminobutanoate + L-arginine => 4-guanidinobutanoate + L-ornithine [RHEA:75939]
  beta-alanine + L-arginine => 3-guanidinopropanoate + L-ornithine [RHEA:75943]
  taurine + L-arginine => taurocyamine + L-ornithine [RHEA:75947]
  Location: Mitochondrion inner membrane
  Function: Transamidinase that catalyzes the transfer of the amidino group of L-arginine onto the amino moiety of acceptor metabolites such as glycine, beta-alanine, gamma-aminobutyric acid (GABA) and taurine yielding the corresponding guanidine derivatives (By similarity). Catalyzes the rate-limiting step of creatine biosynthesis, namely the transfer of the amidino group from L-arginine to glycine to generate guanidinoacetate, which is then methylated by GAMT to form creatine. Provides creatine as a source for ATP generation in tissues with high energy demands, in particular skeletal muscle, heart and brain (By similarity).
  Evidence for the pathway: by similarity
